Organism: Microcystis aeruginosa NIES-843
Source: RegPrecise 3
Regulator type: Transcription factor
Regulation mode: repressor (activator)
Size: 6 genes in 5 operons
Method: comparative genomics reconstruction; positions are relative to the first gene's start codon

Regulated operons:
- pstS-pstC. Site: TTTATTCA-(3)-CTTAACCT-(3)-CTTTACCA at -87 (score 9.5). Genes: pstS (MAE_18380): Phosphate ABC transporter, substrate-binding protein; pstC (MAE_18370): Phosphate ABC transporter, transmembrane protein 1.
- pstS. Site: ATTAACCG-(3)-TTTTACCG-(3)-CTTAACCA at -139 (score 9.6). Genes: pstS (MAE_18310): Phosphate ABC transporter, substrate-binding protein.
- fbp. Site: ATTAGCCA-(3)-CTAAAACT-(3)-CTAAAAAT at -129 (score 7.6). Genes: fbp (MAE_23860): Fructose 1,6-bisphosphatase I (EC 3.1.3.11).
- cysR. Site: GTTAATCT-(3)-GATTACCT-(3)-GTTTACCT at -86 (score 9.6). Genes: cysR (MAE_18440): Transcription regulator, Fnr-Crp family.
- ackA. Site: TTTTATCT-(3)-CTTAACCT-(3)-TTTGATTA at -66 (score 8.8). Genes: ackA (MAE_02800): Acetate kinase (EC 2.7.2.1).

Regulon: SphR regulon
Biological process: Phosphate metabolism
Effector: Inorganic phosphate
Regulator family: OmpR
Regulator locus tag: MAE_52640
Regulog: SphR - Cyanobacteria
